EC 1.14.14.72: drimenol monooxygenase (BRENDA)
Reaction: drimenol + [reduced NADPH-hemoprotein reductase] + O2 = drimendiol + [oxidized NADPH-hemoprotein reductase] + H2O
Class: Oxidoreductases > Acting on paired donors, with incorporation or reduction of molecular oxygen > With reduced flavin or flavoprotein as one donor, and incorporation of one atom of oxygen into the other donor
Synonyms: CYP76AJ1, DOX1, drimenol oxidase 1, PhDOX1

Henquet, M.G.L.; Prota, N.; van der Hooft, J.J.J.; Varbanova-Herde, M.; Hulzink, R.J.M.; de Vos, M.; Prins, M.; de Both, M.T.J.; Franssen, M.C.R.; Bouwmeester, H.; Jongsma, M. Identification of a drimenol synthase and drimenol oxidase from Persicaria hydropiper, involved in the biosynthesis of insect deterrent drimanes (2017), Plant J., 90, 1052-1063 .
Organisms: Persicaria hydropiper
Protein: CYP76AJ1 (W0FKI0)
Substrates and products: drimenol + [reduced NADPH-hemoprotein reductase] + O2 -> drimendiol + [oxidized NADPH-hemoprotein reductase] + H2O; DOX1 catalyses the conversion from drimenol to drimendiol, and not the further oxidation into an aldehyde
Cofactors: cytochrome P450
KM: 0.011 mM for drimenol (pH 7.5, 25°C)
Function: physiological function (coexpression of drimenol synthase with drimenol oxidase DOX1 in yeast yields drimendiol, the 12-hydroxylation product of drimenol, as a major product, and cinnamolide. Upon coexpression of drimenol synthase with drimenol oxidase DOX1 in Nicotiana benthamiana leaves, drimenol is almost completely converted into cinnamolide and several additional drimenol derivatives are observed)
Subunits: x * 56149, calculated
Names used: CYP76AJ1; DOX1; drimenol oxidase 1